Pathway: tRNA-queuosine biosynthesis
Organism: Pseudoalteromonas atlantica (strain T6c / ATCC BAA-1087)

Class: tRNA modification

Member: S-adenosylmethionine:tRNA ribosyltransferase-isomerase, gene queA (Patl_1227), UniProt Q15WI5, EC 2.4.99.17
  7-aminomethyl-7-carbaguanosine(34) in tRNA + S-adenosyl-L-methionine = epoxyqueuosine(34) in tRNA + adenine + L-methionine + 2 H(+) [RHEA:32155]
  Location: Cytoplasm
  Function: Transfers and isomerizes the ribose moiety from AdoMet to the 7-aminomethyl group of 7-deazaguanine (preQ1-tRNA) to give epoxyqueuosine (oQ-tRNA).
  Evidence for the pathway: by sequence model
Member: Queuine tRNA-ribosyltransferase, gene tgt (Patl_1228), UniProt Q15WI4, EC 2.4.2.29
  7-aminomethyl-7-carbaguanine + guanosine(34) in tRNA = 7-aminomethyl-7-carbaguanosine(34) in tRNA + guanine [RHEA:24104]
  Cofactors: Zn(2+)
  Function: Catalyzes the base-exchange of a guanine (G) residue with the queuine precursor 7-aminomethyl-7-deazaguanine (PreQ1) at position 34 (anticodon wobble position) in tRNAs with GU(N) anticodons (tRNA-Asp, -Asn, -His and -Tyr). Catalysis occurs through a double-displacement mechanism. The nucleophile active site attacks the C1' of nucleotide 34 to detach the guanine base from the RNA, forming a covalent enzyme-RNA intermediate. The proton acceptor active site deprotonates the incoming PreQ1, allowing a nucleophilic attack on the C1' of the ribose to form the product. After dissociation, two additional enzymatic reactions on the tRNA convert PreQ1 to queuine (Q), resulting in the hypermodified nucleoside queuosine (7-(((4,5-cis-dihydroxy-2-cyclopenten-1-yl)amino)methyl)-7-deazaguanosine).
  Evidence for the pathway: by sequence model
